Heme O biosynthesis in Bacillus cereus (strain AH187)

Class: Porphyrin-containing compound metabolism

Sub-pathway: heme O from protoheme
Step 1 of 1: Protoheme IX farnesyltransferase, gene ctaB (BCAH187_A4063), UniProt B7HMC9, EC 2.5.1.141
  heme b + (2E,6E)-farnesyl diphosphate + H2O = Fe(II)-heme o + diphosphate [RHEA:28070]
  Location: Cell membrane; Multi-pass membrane protein
  Function: Converts heme B (protoheme IX) to heme O by substitution of the vinyl group on carbon 2 of heme B porphyrin ring with a hydroxyethyl farnesyl side group.
  Evidence for the pathway: by sequence model
